ZCCHC18 (Homo sapiens): relations recorded in Comparative Toxicogenomics Database
Pathway Commons computed the links between genes from records about chemicals. Many just mean that two genes share a chemical or a treatment in the cited papers.

ZCCHC18 has its expression controlled by NOG [PMID 27188386].
ZCCHC18 is affected by (+)-catechin [PMID 24763279]; 17beta-estradiol [PMID 20660070]; acrylamide [PMID 32763439]; aflatoxin B1 [PMID 27153756]; aldehyde [PMID 25014914]; benzo[a]pyrene [PMID 32234424]; butanal [PMID 26079696]; dorsomorphin [PMID 27188386]; entinostat [PMID 26272509, 27188386]; pentanal [PMID 26079696]; phenylmercury acetate [PMID 26272509, 27188386]; progesterone [PMID 20660070]; propanal [PMID 26079696]; quercitrin [PMID 25193878]; sunitinib [PMID 31533062]; temozolomide [PMID 31758290]; trichostatin A [PMID 24935251]; valproic acid [PMID 20421339, 23179753, 24935251, 25979313, 29154799].